Organism: Homo sapiens
Source: LOCATE, cls

Members (1303):
- ABCA1, ABCA12, ABCA13, ABCA2, ABCA5, ABCA7, ABCB1, ABCB10, ABCB11, ABCB4, ABCB5, ABCB6, ABCB7, ABCB8, ABCB9, ABCC1, ABCC10, ABCC2, ABCC3, ABCC6, ABCC8, ABCC9, ABCD1, ABCD2, ABCD3, ABCD4, ABCG1, ABCG2, ABCG5, ABCG8, ACER1, ACER2, ACER3, ACKR1, ACKR2, ACSL5, ACSL6, ADAM2, ADCY1, ADCY2, ADCY4, ADCY5, ADCY6, ADCY7, ADCY8, ADCY9, ADCYAP1R1, ADGRA2, ADGRA3, ADGRB1
- ADGRB2, ADGRB3, ADGRE1, ADGRE2, ADGRE3, ADGRE5, ADGRF5, ADGRG1, ADGRG2, ADGRL1, ADGRL4, ADIPOR1, ADIPOR2, ADORA1, ADORA2A, ADORA2B, ADORA3, ADRA1B, ADRA1D, ADRA2B, ADRA2C, ADRB1, ADRB2, ADRB3, AFG3L2, AGPAT3, AGPAT5, AGTR1, AGTR2, ALDH3A2, ALG1, ALG10, ALG10B, ALG12, ALG6, ALG8, ALG9, ALOX5AP, AMFR, ANKH, ANO5, AP2A1, APH1A, APH1B, APLNR, APOL1, APOL2, APOL3, APOL4, APOL6
- APOLD1, AQP1, AQP10, AQP2, AQP3, AQP4, AQP5, AQP6, AQP8, AQP9, ARL6IP1, ARL6IP5, ARSD, ARSF, ARSL, ART4, ASIC2, ASIC3, ASTN1, ATG9A, ATP10A, ATP10B, ATP10D, ATP11B, ATP12A, ATP13A4, ATP1A1, ATP1A2, ATP1A3, ATP1A4, ATP2A1, ATP2A2, ATP2A3, ATP2B1, ATP2B2, ATP2B3, ATP2B4, ATP2C1, ATP4A, ATP5MC1, ATP5MC2, ATP5MC3, ATP6V0A1, ATP6V0A4, ATP6V0C, ATP6V0E1, ATP7B, ATP8B2, ATRAID, ATRN
- ATRNL1, AUP1, AVPR1A, AVPR1B, AVPR2, AWAT1, BACE2, BCAP29, BCAP31, BCL2L2, BDKRB1, BDKRB2, BEST1, BFAR, BRS3, BSCL2, BSND, C3AR1, CACNA1B, CACNA1C, CACNA1E, CACNA1F, CACNA1H, CACNA1I, CACNG1, CACNG2, CACNG3, CACNG4, CACNG5, CACNG6, CACNG7, CACNG8, CALCR, CAMLG, CASK, CASR, CATSPER3, CCKAR, CCKBR, CCR1, CCR10, CCR3, CCR4, CCR6, CCR7, CCR8, CCR9, CD151, CD163, CD163L1
- CD19, CD200, CD200R1, CD276, CD37, CD47, CD53, CD63, CD81, CD82, CD8A, CD9, CDH24, CDIPT, CDS1, CDS2, CELSR2, CELSR3, CERS1, CERS4, CERS5, CERS6, CH25H, CHRM1, CHRM2, CHRM3, CHRM4, CHRM5, CHRNA1, CHRNA2, CHRNA3, CHRNA4, CHRNA5, CHRNA6, CHRNA7, CHRNB1, CHRNB2, CHRNB3, CHRNB4, CHRNE, CHRNG, CLCC1, CLCN1, CLCN3, CLCN4, CLCN5, CLCN6, CLCN7, CLCNKB, CLDN1
- CLDN10, CLDN11, CLDN12, CLDN14, CLDN15, CLDN16, CLDN17, CLDN18, CLDN2, CLDN3, CLDN4, CLDN5, CLDN6, CLDN7, CLDN8, CLDN9, CLK2, CLMN, CLN3, CLN6, CLN8, CLSTN1, CMTM2, CMTM6, CMTM8, CNGA1, CNGA2, CNGA4, CNGB1, CNGB3, CNIH4, CNNM2, CNNM3, CNNM4, CNOT1, CNR1, CNR2, COL4A4, COQ2, COX10, COX15, COX18, COX7A2, CPT1B, CPT1C, CRELD1, CRHR1, CRHR2, CTNS, CTSA
- CX3CR1, CXCL16, CXCR1, CXCR4, CXCR5, CYB561, CYBA, CYC1, CYP19A1, CYP2D6, CYP39A1, CYP3A4, CYP3A43, CYP3A7, CYP4A11, CYP7B1, CYSLTR1, CYSLTR2, DAD1, DDOST, DERL1, DERL2, DERL3, DHCR24, DHCR7, DIP2A, DISP1, DNAJC14, DNAJC3, DPAGT1, DPM2, DPY19L2P2, DRD1, DRD2, DRD3, DRD5, DSE, DTX1, DUOX1, DUOX2, DUOXA1, DUOXA2, EBP, EDNRB, EIF2AK3, ELN, ELOVL4, ENG, ENTPD1, ENTPD2
- ENTPD3, ENTPD4, ENTPD7, EPHA5, ERG28, ERGIC1, ERGIC2, ERGIC3, ERVW-1, ESYT1, EXTL1, F2R, F2RL1, F2RL2, FAIM2, FAM234A, FANCA, FCAMR, FCGR2B, FCGR3A, FFAR1, FGFRL1, FLT3, FLVCR1, FLVCR2, FMO3, FPR1, FREM2, FSHR, FUT2, FUT3, FZD1, FZD2, FZD3, FZD7, FZD9, G6PC1, GABBR1, GABRA1, GABRA3, GABRA4, GABRA5, GABRB1, GABRD, GABRE, GABRG1, GABRG2, GABRR1, GALNT14, GALNT17
- GALR1, GASK1B, GDAP1, GET1, GGT1, GGT5, GGT7, GHITM, GHRHR, GJA1, GJA3, GJA4, GJA5, GJA8, GJB1, GJB2, GJB4, GJB5, GJB6, GJC1, GJD2, GJD3, GLP1R, GLRA2, GLRA3, GNRHR, GOLT1B, GPAA1, GPBAR1, GPER1, GPM6A, GPM6B, GPR107, GPR12, GPR132, GPR135, GPR137B, GPR143, GPR146, GPR150, GPR155, GPR173, GPR19, GPR25, GPR26, GPR31, GPR34, GPR37, GPR4, GPR42
- GPR50, GPR65, GPR68, GPR85, GPRC5A, GPRC5B, GPRC5C, GPRC5D, GRIA1, GRIA2, GRIA3, GRID2, GRIK1, GRIK2, GRIK3, GRIK4, GRIK5, GRIN1, GRIN2A, GRIN2B, GRIN2D, GRM1, GRM2, GRM3, GRM6, GRM7, GRM8, GRPR, GUCY2C, HACD2, HAS2, HAS3, HCAR3, HCN1, HCN2, HCN4, HCRTR1, HDAC10, HERPUD1, HHATL, HIGD1A, HM13, HMGCR, HRH1, HRH2, HRH4, HSD11B1, HSD17B12, HSD17B2, HSD3B7
- HTR1A, HTR1F, HTR2A, HTR3A, HTR4, HTR5A, HTR7, ICMT, IFI27, IFI6, IFITM1, IFITM3, IFNAR2, IGSF11, IL4I1, IL9R, INSIG1, INTS2, ITGA10, ITGA11, ITGA2B, ITGB8, ITPR2, ITPR3, JAM3, JKAMP, KCNA1, KCNA10, KCNA2, KCNA3, KCNA4, KCNA5, KCNA6, KCNB1, KCNB2, KCNC2, KCNC3, KCNC4, KCND2, KCND3, KCNF1, KCNG2, KCNG3, KCNG4, KCNH1, KCNH2, KCNH3, KCNH8, KCNJ1, KCNJ10
- KCNJ11, KCNJ12, KCNJ14, KCNJ15, KCNJ16, KCNJ4, KCNJ6, KCNJ8, KCNJ9, KCNK1, KCNK13, KCNK2, KCNK4, KCNK5, KCNMB1, KCNMB3, KCNMB4, KCNN1, KCNN2, KCNN3, KCNN4, KCNQ1, KCNQ2, KCNQ3, KCNQ4, KCNQ5, KCNS2, KCNT2, KCNV1, KCNV2, KDELR2, KISS1R, KLHL20, KMO, LACTB, LAPTM4B, LBR, LCLAT1, LEMD3, LEPR, LEPROT, LEPROTL1, LGR6, LHFPL6, LMAN2, LMBR1, LMBR1L, LPAR2, LPAR3, LPAR5
- LPGAT1, LRRC8C, LSR, LTB4R, LTB4R2, LTC4S, LTK, MAGT1, MAL, MALL, MAN1A2, MAN1B1, MARCHF2, MARCHF4, MARCHF8, MARCHF9, MARK3, MBOAT2, MBTPS2, MC1R, MC2R, MC4R, MC5R, MCHR1, MCHR2, MCOLN1, MCOLN3, MCUB, MEGF8, MEN1, MFSD4B, MFSD6, MGST1, MGST2, MGST3, MIP, MLC1, MMD, MMP15, MMP16, MMP24, MOG, MOGAT2, MPV17L, MRS2, MS4A1, MS4A2, MS4A3, MTCH1, MTFP1
- MTNR1A, MTX1, MUC1, MUL1, MUSTN1, MYCBP2, MYCT1, NALCN, NCLN, NDC1, NDFIP1, NDST3, NDUFA11, NDUFA13, NDUFB1, NDUFC2, NECTIN3, NELFB, NEU1, NFAM1, NINJ2, NLGN3, NLRP6, NOX1, NPBWR1, NPBWR2, NPC1, NPC1L1, NPFFR2, NPIPA1, NPSR1, NPY1R, NRG3, NRM, NRSN2, NRXN1, NRXN2, NRXN3, NTRK1, NTSR1, NTSR2, NUP210, OCA2, OCLN, OMA1, OPN1SW, OPN3, OPN4, OPRD1, OPRK1
- OPRM1, OR10A6, OR10G7, OR10J3, OR10V1, OR13C4, OR13D1, OR13H1, OR1D2, OR1E2, OR1F1, OR1G1, OR1M1, OR2A7, OR2C1, OR2G2, OR2H2, OR2K2, OR2T11, OR2T8, OR2Y1, OR3A1, OR3A2, OR3A3, OR4F6, OR4N2, OR51B4, OR51B6, OR51E1, OR51F2, OR51I1, OR51I2, OR51Q1, OR51S1, OR52A1, OR52A4P, OR52A5, OR52E4, OR52E8, OR52H1, OR52I1, OR52K1, OR52N4, OR52N5, OR56A1, OR5AN1, OR5AR1, OR5B12, OR5B2, OR5D13
- OR5H6, OR6A2, OR6C1, OR6F1, OR6V1, OR7C2, OR7G3, OR8A1, OR9G1, ORMDL2, OTOP1, OXA1L, OXTR, P2RX1, P2RX2, P2RX4, P2RX6, P2RX7, P2RY1, P2RY11, P2RY12, P2RY2, P2RY4, P2RY8, PAM, PANK2, PANX1, PANX3, PAQR7, PAQR8, PARL, PARVA, PCDH1, PCDH11X, PCDH11Y, PDE3A, PDE3B, PDGFRB, PDPN, PEDS1, PEMT, PERP, PEX10, PEX11G, PEX2, PGAP1, PGAP3, PGAP6, PHTF1, PHTF2
- PIGB, PIGH, PIGM, PIGN, PIGO, PIGQ, PIGZ, PKD1L1, PKD1L2, PKD2, PKD2L1, PKD2L2, PKDREJ, PLLP, PLP1, PLP2, PLPP1, PLPP2, PLPP7, PLPPR1, PLPPR4, PMP22, PNPLA2, POMT1, POMT2, POTEG, PPAN, PREB, PRLHR, PROM1, PROM2, PSEN1, PSEN2, PSENEN, PTAFR, PTCH1, PTCH2, PTDSS2, PTGDR, PTGER2, PTGER3, PTGER4, PTGFR, PTGIS, PTPN5, PTPRG, PTPRO, PXMP4, QSOX2, RCE1
- REEP6, RHBDL1, RHCE, RHCG, RHD, RHO, RNF112, RNF128, RNF130, RNF139, RNF170, RNF19A, RNF5, RRH, RRP12, RTN1, RTN2, RTN3, RTN4, RXFP2, RXFP3, RXFP4, RYR1, S1PR1, S1PR2, S1PR3, S1PR4, S1PR5, SACM1L, SC5D, SCAMP1, SCAMP2, SCAMP3, SCAMP5, SCAP, SCARB2, SCD, SCD5, SCN10A, SCN11A, SCN1A, SCN2A, SCN3A, SCN4A, SCN5A, SCN7A, SCNN1A, SCNN1B, SCNN1D, SCNN1G
- SDHC, SEC11A, SEC22A, SEC22C, SEC61A1, SEC62, SEC63, SEL1L, SEMA7A, SERINC1, SERINC3, SF3B1, SFXN1, SFXN3, SGMS1, SGMS2, SGPL1, SGPP1, SGPP2, SIGMAR1, SIRPG, SLC10A1, SLC10A2, SLC10A3, SLC10A7, SLC11A1, SLC11A2, SLC12A1, SLC12A2, SLC12A4, SLC12A5, SLC12A6, SLC12A7, SLC12A8, SLC12A9, SLC13A3, SLC13A5, SLC14A1, SLC14A2, SLC15A1, SLC16A1, SLC16A10, SLC16A2, SLC16A3, SLC16A4, SLC16A5, SLC16A8, SLC17A3, SLC17A4, SLC17A5
- SLC17A6, SLC18A2, SLC19A1, SLC19A2, SLC19A3, SLC1A1, SLC1A2, SLC1A3, SLC1A5, SLC1A6, SLC20A2, SLC22A1, SLC22A12, SLC22A13, SLC22A14, SLC22A16, SLC22A2, SLC22A3, SLC22A5, SLC22A6, SLC22A7, SLC22A9, SLC23A1, SLC23A2, SLC24A1, SLC24A2, SLC24A4, SLC25A1, SLC25A17, SLC25A18, SLC25A2, SLC25A20, SLC25A22, SLC25A23, SLC25A3, SLC25A31, SLC25A35, SLC25A4, SLC25A40, SLC25A46, SLC25A47, SLC25A53, SLC26A1, SLC26A11, SLC26A2, SLC26A4, SLC26A5, SLC26A6, SLC26A7, SLC26A8
- SLC26A9, SLC27A2, SLC27A5, SLC28A1, SLC28A2, SLC29A1, SLC29A2, SLC29A4, SLC2A11, SLC2A12, SLC2A13, SLC2A2, SLC2A3, SLC2A4, SLC2A5, SLC2A6, SLC2A8, SLC2A9, SLC30A2, SLC30A3, SLC30A4, SLC30A5, SLC30A6, SLC30A7, SLC30A8, SLC30A9, SLC31A1, SLC31A2, SLC32A1, SLC33A1, SLC34A2, SLC35A2, SLC35A3, SLC35A5, SLC35B1, SLC35C1, SLC35D1, SLC35D2, SLC35G2, SLC36A1, SLC37A3, SLC38A1, SLC38A2, SLC38A3, SLC38A4, SLC39A1, SLC39A14, SLC39A2, SLC39A3, SLC39A6
- SLC39A7, SLC39A8, SLC40A1, SLC41A2, SLC44A4, SLC45A2, SLC46A2, SLC49A4, SLC4A10, SLC4A2, SLC4A3, SLC4A4, SLC4A5, SLC4A7, SLC4A8, SLC52A1, SLC5A1, SLC5A2, SLC5A3, SLC5A4, SLC5A7, SLC67A1, SLC6A11, SLC6A12, SLC6A13, SLC6A14, SLC6A15, SLC6A16, SLC6A18, SLC6A19, SLC6A2, SLC6A20, SLC6A3, SLC6A4, SLC6A5, SLC6A6, SLC6A7, SLC6A8, SLC6A9, SLC7A1, SLC7A10, SLC7A11, SLC7A13, SLC7A2, SLC7A4, SLC7A7, SLC7A8, SLC8A1, SLC8A2, SLC8A3
- SLC8B1, SLC9A1, SLC9A2, SLC9A3, SLC9A5, SLC9A6, SLC9A7, SLC9A8, SLCO1A2, SLCO1B1, SLCO1B3, SLCO1C1, SLCO3A1, SLCO4A1, SLCO4C1, SMPD2, SMPD3, SNX14, SOAT1, SOAT2, SORCS2, SORT1, SOX1, SPAG9, SPCS2, SPG7, SPNS1, SPPL2A, SPPL2B, SPPL3, SPTLC1, SQLE, SRD5A1, SRD5A2, SREBF1, SREBF2, SSPN, SSR3, SSTR1, SSTR2, SSTR3, SSTR4, SSTR5, ST3GAL5, ST3GAL6, ST6GALNAC4, ST8SIA1, STARD3, STARD3NL, STEAP1
- STEAP1B, STEAP2, STEAP3, STIMATE, STRA6, STS, STT3A, STUM, SUN1, SUN2, SURF4, SV2A, SV2B, SV2C, SVOP, SYNGR1, SYNGR3, SYNGR4, SYNPR, SYPL1, SYPL2, SYS1, SYT14, SYT5, SYVN1, TACR1, TACR2, TAOK2, TAP1, TAP2, TAS1R1, TAS1R2, TAS2R1, TAS2R4, TAS2R5, TAS2R7, TAS2R8, TAS2R9, TBXA2R, TBXAS1, TCIRG1, TECR, TIMM17A, TIMM17B, TIMM22, TIMM23, TIMMDC1, TLCD3A, TLCD3B, TLCD4
- TLR8, TM4SF1, TM4SF4, TM7SF2, TM7SF3, TM9SF1, TM9SF2, TM9SF3, TMBIM6, TMC2, TMEM115, TMEM117, TMEM126A, TMEM143, TMEM14B, TMEM168, TMEM185A, TMEM186, TMEM187, TMEM192, TMEM237, TMEM243, TMEM33, TMEM43, TMEM47, TMEM50A, TMEM50B, TMEM67, TMEM8B, TMEM91, TMIGD3, TMPRSS3, TMUB2, TMX1, TNFRSF10B, TNFRSF10C, TNFRSF10D, TNFRSF21, TNFSF8, TPTE, TPTE2, TRAM1, TRAM2, TRHR, TRPA1, TRPC1, TRPC3, TRPC4, TRPC5, TRPM1
- TRPM2, TRPM3, TRPM5, TRPM6, TRPM7, TRPV1, TRPV2, TRPV3, TRPV4, TRPV5, TSHR, TSPAN6, TSPAN9, TSPO, TTYH2, TUSC3, UBA5, UBE2V1, UBIAD1, UGCG, UGT1A1, UGT1A4, UGT1A9, UGT2B28, UNC50, UPK1A, UPK1B, UTS2R, VANGL2, VIPR1, VKORC1, VKORC1L1, VMA21, VMP1, VNN2, VTCN1, WFS1, WNT7A, XK, XPR1, YIF1A, YIPF1, YIPF2, YIPF3, YIPF4, YIPF6, ZDHHC15, ZDHHC16, ZDHHC17, ZDHHC3
- ZDHHC8, ZMAT1, ZMPSTE24

Category: mtmp